Equol (cpd09832) in ModelSEED biochemistry

formula C15H14O3, charge 0, mass 242.0; SMILES Oc1ccc([C@H]2COc3cc(O)ccc3C2)cc1; InChIKey ADFCQWZHKCXPAJ-GFCCVEGCSA-N

Synonyms: (3S)-3-(4-hydroxyphenyl)-3,4-dihydro-2H-1-benzopyran-7-ol; (S)-equol; 4',7-isoflavandiol

KEGG C14131; MetaCyc CPD-14115

Formed in:
- (3R,4S)-tetrahydrodaidzein + Donor-H2 <=> H2O + Equol + Acceptor (rxn23387)
- Adenosine 3-5-bisphosphate + H+ + (S)-equol 4'-sulfate => 3-phosphoadenylylsulfate + Equol (rxn41500, EC 2.8.2.1)
- 2 (3S,4R)-tetrahydrodaidzein => H2O + Equol + (S)-4',7-dihydroxyisoflavanone (rxn59946)